9-LOX and 9-HPL pathway

Organism: Oryza sativa
Source: Plant Reactome R-OSA-1119455; GO: lipoxygenase pathway (GO:0019372)

Part of: Secondary metabolism

9-LOX and 9-HPL pathway
9-LOX and 9-HPL pathway: 9-lipoxygenase and 9-hydroperoxide lyase pathway
Developed by Gramene.org
PMID: 12221977, 11828481, 16116284

Steps in order:

Step 1. linoleate+O2->9-HPOD
Linoleate is converted into 9-HPOD by enzymatic activity of an unknown gene product.
Inputs: LINA + O2
Outputs: 9-HPOD
Compartment: cytosol
Where:
  LINA = linoleic acid
Followed by: step 2

Step 2. 9-HPOD->(3Z)-nonenal+9-oxo-nonanoate
Inputs: 9-HPOD
Outputs: (3Z)-nonenal + 9-oxo-nonanoate
Compartment: cytosol

Step 3. linolenate+O2->9-HPOT
Linolenate is converted into 9-HPOT by enzymatic activity of an unknown gene product.
Inputs: linolenate + O2
Outputs: 9-HPOT
Compartment: cytosol
Where:
  linolenate = alpha-linolenic acid
Followed by: step 4

Step 4. 9-HPOT->(3Z,6Z)-nonadienal+9-oxo-nonanoate
Inputs: 9-HPOT
Outputs: (3Z,6Z)-nonadienal + 9-oxo-nonanoate
Compartment: cytosol